Pathway figure: Differences in pathway activation between left-sided vs right-sided CRC
Paper: Protein biomarkers predictive for response to anti-EGFR treatment in RAS wild-type metastatic colorectal carcinoma. Astrid Lièvre, et al. Br J Cancer. 2017 Dec 5;117(12):1819-1827. PMC5729470, Figure 1
Candidate Homo sapiens genes, from OCR of the figure and alias matching: ERBB2, ERBB3, PTEN, AK3, SRC, TYK2, APC, STAT3, AXIN2, TCF4

Caption: Differences in pathway activation between left-sided vs right-sided CRC. (A) Phosphorylated proteins that are differentially expressed (P<0.05) between left-sided and right-sided CRC were analysed using Ingenuity Pathway Analysis and found to be enriched in ErbB and Wnt signalling. Enrichment is calculated against the list of analysed proteins. The indicated threshold of −log (P-value)=1.3 corresponds to P=0.05. Expression data were overlaid on a schematic representation of the ErbB (B) and Wnt pathways (C) showing a higher activation of all measured proteins in left-sided colon. The red colour gradient of the proteins represents the fold change between left- and right-sided CRC, with a darker colour indicating a greater fold-change. White proteins are part of the pathway but have not been analysed in this project.
